two-component system, OmpR family, response regulator PfeR
KEGG ortholog K19610
Symbol: pfeR, pirR

[Pathways]
Two-component system (map02020)

[Functional classification]
KEGG Orthology (KO) > Brite Hierarchies > Protein families: signaling and cellular processes > Two-component system
Two-component system > OmpR family > PfeS-PfeR (enterobactin-dependent iron acquisition)

[Genes in model organisms]
Pseudomonas aeruginosa PAO1: PA0929, pfeR

[Cross-references]
COG: COG0745
GO: 0000156

[References]
Dean CR and Poole K. Expression of the ferric enterobactin receptor (PfeA) of Pseudomonas aeruginosa: involvement of a two-component regulatory system. Mol Microbiol 8:1095-103 (1993) PMID:8361354
Poole K and McKay GA. Iron acquisition and its control in Pseudomonas aeruginosa: many roads lead to Rome. Front Biosci 8:d661-86 (2003) doi:10.2741/1051
